Complete biosynthetic pathway to the ergopeptides
Reconstituting the complete biosynthesis of D-lysergic acid in yeast. Garrett Wong, et al. Nat Commun. 2022;13:712. PMC8821704, F1

Beginning with tryptophan through the key intermediate and the focus of this work, DLA. Alternative branches of the ergot pathway are indicated by the faded regions. Colored arrows indicate the stages of the pathway. Green: early pathway common to all ergot producing species, leading to the first major branch point of the pathway at chanoclavine-I-aldehyde. The early pathway consists of four steps, requiring five enzymes (DmaW, EasF, EasC, EasE, and EasD). Blue: middle and late pathway accounting for the diversification of ergoline products found in the various lineages of ergot producing species. This stage of the pathway consists of two steps, requiring at least three enzymes (EasA, EasG, and CloA). Orange: Alternative branches of the pathway that lead to other ergoline derivatives.
